Organism: Pseudomonas putida (strain ATCC 47054 / DSM 6125 / CFBP 8728 / NCIMB 11950 / KT2440)

Sub-pathway: L-threonine from L-aspartate
Step 1 of 5: Aspartate kinase, gene PP_4473, UniProt Q88EI9, EC 2.7.2.4
  L-aspartate + ATP = 4-phospho-L-aspartate + ADP [RHEA:23776] PMID:5441401
  Regulation: Allosterically feedback inhibited by L-lysine and L-threonine individually and also subject to a concerted feedback inhibition by these amino acids.
  Location: Cytoplasm
  Function: Involved in the biosynthesis of L-aspartate-beta-semialdehyde which is a central intermediate in the biosynthesis of different amino acids (L-lysine, L-methionine, L-threonine). Catalyzes the phosphorylation of the beta-carboxyl group of L-aspartate to yield 4-phospho-L-aspartate.

Pathway: L-threonine biosynthesis (amino-acid biosynthesis) in Pseudomonas putida (strain ATCC 47054 / DSM 6125 / CFBP 8728 / NCIMB 11950 / KT2440).
